Ortholog: alpha 1,2-mannosyltransferase
KEGG ortholog K05535
Symbol: MNN2
EC: 2.4.1.-

## Pathways
- Various types of N-glycan biosynthesis (map00513)
- Metabolic pathways (map01100)

## Modules
- N-glycan biosynthesis, high-mannose type (M00074)

## Functional classification
- KEGG Orthology (KO) > Brite Hierarchies > Protein families: metabolism > Glycosyltransferases
- Glycosyltransferases > Glycan extension > Yeast mannan chain

## Genes in model organisms
- Saccharomyces cerevisiae (budding yeast): MNN2

## Cross-references
- GO: 0000026
- CAZy: GT71

## References
- Romero PA et al. The nucleotide sequence of TTP1, a gene encoding a predicted type II membrane protein. Yeast 10:1111-5 (1994) PMID:7992511
- Rayner JC and Munro S. Identification of the MNN2 and MNN5 mannosyltransferases required for forming and extending the mannose branches of the outer chain mannans of Saccharomyces cerevisiae. J Biol Chem 273:26836-43 (1998) PMID:9756928
